Ortholog: adenylate cyclase 10
KEGG ortholog K11265
Symbol: ADCY10
EC: 4.6.1.1

Reactions catalysed:
ATP <=> 3',5'-Cyclic AMP + Diphosphate (R00089)
GTP <=> 3',5'-Cyclic GMP + Diphosphate (R00434)

Pathways:
Purine metabolism (map00230)
Metabolic pathways (map01100)
cAMP signaling pathway (map04024)
Apelin signaling pathway (map04371)
Circadian entrainment (map04713)
Thermogenesis (map04714)
Growth hormone synthesis, secretion and action (map04935)

Diseases:
Absorptive hypercalciuria (H02340)

Functional classification:
Enzymes > 4. Lyases > 4.6  Phosphorus-oxygen lyases > 4.6.1  Phosphorus-oxygen lyases (only sub-subclass identified to date) > 4.6.1.1  adenylate cyclase

Genes in model organisms:
Homo sapiens (human): ADCY10
Mus musculus (house mouse): Adcy10
Rattus norvegicus (rat): Adcy10

Cross-references:
GO: 0004016

References:
Geng W et al. Cloning and characterization of the human soluble adenylyl cyclase. Am J Physiol Cell Physiol 288:C1305-16 (2005) PMID:15659711
